Curated chemical-gene interactions, Comparative Toxicogenomics Database (part 1 of 3)
Organism: Rattus norvegicus

The compound results in decreased expression of mRNA:
- A3galt2, Abca4, Abca7, Abca8, Abca8a, Abcb1a, Abcg3l1, Abcg3l4, Abcg5, Abcg8, Abhd11, Ablim3, Acaa2, Acaca, Acadsb, Acbd4, Ackr3, Aco1, Acot13, Acot2, Acox2, Acp2, Acsl4, Acsl5, Acy3, Adam9, Adamts4, Adora1, Adss1, Adtrp, Afmid, Afp, Agl, Agmat, Agt, Agxt2, Ahsg, Akap7, Akr1b7, Akr1c14, Akr1d1, Alad, Aldh1b1, Aldh3b1, Aldh5a1, Aldh6a1, Aldob, Angptl3, Angptl4, Ank3, Ankrd1, Anks4b, Anpep, Anxa3, Anxa4, Aox4, Apbb1, Apbb2, Apcs, Apoa1, Apoa5, Apob, Apoc1, Apoc3, Apoc4, Aqp5, Aqp8, Areg, Arg1, Arhgap18, Arhgef25, Arhgef40, Arl15, Armc10, Arsl, As3mt, Asl, Aspm, Asprv1, Asrgl1, Atat1, Atp1a2, Atp2c2, Atraid, Atrnl1, Atrx, Aunip, Aven, Azgp1, B3galt4, B4galnt1, B4galt6, Baat, Bbs1, Bcas1, Bckdk, Bdh1, Bin2, Blnk, Bok, Bphl, Brd7, Bscl2, Btd, C10h17orf58, C11h21orf91, C17h5orf24, C1ql3, C1qtnf1, C1r, C1s, C2cd5, C4bpa, C5, C5h1orf122, C5h1orf210, C5l1, C8a, C8b, C8g, C8h11orf65, C8h11orf71, C9, Ca2, Cacna1d, Cadm1, Calml4, Camkmt, Capn6, Carmil1, Casd1, Casp12, Casq1, Cav2, Cavin2, Cbr4, Cbs, Cby1, Cc2d2a, Ccdc125, Ccdc34, Ccn2, Ccna2, Ccnb1, Ccnb2, Ccng1, Cd24, Cd36, Cdc14a, Cdc42ep5 (PMID 24386269)
- Cdh17, Cdh3, Cdhr5, Cdk10, Cdk2ap1, Cdkn2c, Cdkn3, Cds1, Cela1, Celf5, Celsr1, Cemip2, Cenpb, Cenpe, Cenpw, Cep15, Cep41, Cfap410, Cfap97, Cfb, Cfh, Cfi, Cgnl1, Chac2, Chchd5, Chd1l, Chd3, Chdh, Chi3l1, Chn2, Chrd, Cidec, Cldn2, Cln5, Clpb, Cndp1, Cnpy4, Cntrl, Coa4, Cobl, Col13a1, Col16a1, Col18a1, Col8a1, Col9a1, Comtd1, Cops7a, Cp, Cpa2, Cpb2, Cpm, Cpped1, Cps1, Cracr2b, Creb3l1, Crip1, Crot, Crp, Cryba4, Crybg2, Cryz, Cspg5, Ctsc, Ctse, Ctsh, Cutc, Cxcl11, Cxcl9, Cxcr3, Cyb5b, Cyp1a1, Cyp1a2, Cyp2b3, Cyp2d2, Cyp4a1, Cyp4f17, Cyp4f4, Dact1, Dapl1, Dbi, Dcakd, Ddah1, Ddc, Decr1, Dennd2d, Dgka, Dguok, Dhcr24, Dhps, Dis3l2, Dixdc1, Dmac2l, Dmrt1, Dnajc30, Dnase1l3, Dnase2b, Uox, Dpf3, Dph3, Dpp4, Dusp19, Dync1i1, Dync2li1, Ebp, Ech1, Echdc2, Eci1, Eci2, Edem2, Eeig2, Efna4, Egfr, Ehf, Eid2b, Elapor1, Elf5, Elmo3, Elovl6, Eml4, Enpp1, Entrep3, Epb41l4a, Erlin2, Esco2, Etfb, Etfdh, Etfrf1, Etl4, Etnk1, Etnk2, F10, F12, F5, Fabp1, Fah, Fahd1, Fahd2a, Fam107a, Fam120c, Fam171a1, Fam20b, Fam227a, Fam25a, Fam89a, Fam8a1, Fasn, Fastk, Fbln5, Fbp1, Fdxacb1, Fetub (PMID 24386269)
- Fga, Fgf1, Fgfr4, Fgg, Fggy, Fgl1, Fhl1, Filip1l, Fjx1, Flot1, Fmo2, Fmo3, Fmo4, Fmo5, Fos, Foxa3, Foxq1, Fst, Fuom, Furin, Fut4, Fxyd3, Fyn, G6pc1, Gal3st1, Galnt2, Galnt4, Gamt, Gas6, Gc, Gckr, Gdf11, Ggact, Gjb1, Gk, Gldc, Glod5, Glrx, Glyctk, Gmpr2, Gna14, Gne, Gng3, Golm1, Golt1a, Gpd1, Gpr88, Gprc5b, Gpsm2, Gpt, Gpx1, Grb14, Gstt1, Gtse1, Gulo, Gusb, Gys2, H1f0, H2ax, H6pd, Hacl1, Hadh, Hal, Hao1, Hdac10, Hdac11, Hdc, Hdhd3, Hectd4, Herc3, Hey1, Hgfac, Higd2a, Hip1, Hm13, Hmgb3, Hmgcs2, Hnf1b, Hnf4a, Hoga1, Hoxa11, Hp, Hpd, Hpn, Hsd17b7, Hsdl2, Htra1, Htra2, Hyi, Id4, Ifitm1, Ifitm2, Ifitm3, Ift25, Ift81, Igfbp4, Igfbpl1, Igsf5, Igtp, Ikzf4, Il10rb, Il11ra1, Il18, Ildr2, Inhbb, Inmt, Inpp5a, Iqgap3, Irak2, Isy1, Itgb5, Itgb6, Itih1, Itih2, Itih3, Itih4, Itpr1, Josd2, Kalrn, Kank4, Kcnj16, Kif12, Kif20a, Kif23, Kif2c, Kifap3, Kifc3, Klf7, Klhl23, Klhl5, Klhl7, Klrb1a, Kng2, Knstrn, Krt13, Krt19, Krt36, L3mbtl3, Lage3, Lect2, Lef1, Lgals1, Lgals2, Lgalsl, Lhpp, Lhx1, Lima1, Limd2, Lipt2, Lmcd1 (PMID 24386269)
- Lpar6, Lpcat1, Lrp2, Lrp4, Lrrk1, Lsm10, Lss, Ltbp1, Lyplal1, Lyrm2, Magi1, Magi2, Magix, Mal2, Maml3, Man1a1, Mansc1, Map4k2, Map7, Mapk15, Marchf2, Marcksl1, Masp1, Matn3, Mbip, Mbl2, Mboat1, Mcrip1, Mcts2, Meis1, MFSD4B1, Mgll, Mia, Mmaa, Mmachc, Mmp14, Mmp24, Mnd1, Morn5, Mpc1, Mpnd, Mpst, Mrpl52, Ms4a8, Msi2, Mst1, Mtcl1, Mtfmt, Mtmr11, Mtmr7, Mttp, Mvd, Mx2, Mybphl, Mycn, Myh14, Mylk, Myo16, Myo1d, Myof, Myorg, Myrf, Myzap, Mzt2, Naa10, Naprt, Nat1, Nat8, Nat8b, Nat8f5, Nav2, Ncr3, Ndufa2, Nectin3, Nedd9, Neil1, Nek6, Neu2, Nfe2, Nfia, Ngef, Niban1, Nit2, Nkd1, Nme1, Nnt, Nop10, Nostrin, Notch1, Npas2, Npepl1, Nphp1, Nr0b2, Nr5a2, Nrbp2, Nrep, Nrp1, Nt5c3a, Nt5e, Ntaq1, Nthl1, Ntpcr, Nubpl, Nudt14, Nudt18, Nupr2, Nusap1, Oard1, Ogdh, Olfml2a, Olfml3, Onecut1, Onecut2, Oplah, P2rx4, P2ry1, Pah, Pak1, Palmd, Pam, Pank1, Papss1, Papss2, Pard3, Parp14, Parp9, Parpbp, Pbsn, Pbx1, Pbx2, Pbx3, Pcca, Pcolce2, Pde11a, Pde3b, Pde4dip, Pdgfa, Pdgfc, Pdlim2, Pdzd11, Pdzk1ip1, Pex11a, Phf19, Phf20l1, Phldb1, Phyh, Phyhd1, Pierce2, Pigy, Pik3c2g (PMID 24386269)
- Pkdcc, Pkia, Pklr, Pla1a, Plcb1, Plcb4, Plce1, Plcl1, Plcxd2, Pld1, Plekhd1, Plg, Plk1, Plpp3, Pls1, Pnpo, Poc1b, Pold4, Polr2l, Pomk, Pon3, Pop1, Porcn, Postn, Ppfibp2, Ppm1l, Ppp1r1b, Ppp1r36, Praf2, Prelp, Prkch, Prnd, Proc, Prr15l, Prss30, Prtfdc1, Prtg, Psca, Psd3, Pter, Ptpn13, Ptprj, Ptprm, Pts, Pttg1, Pycr1, Pyroxd2, Pzp2, Rab11a, Rab13, Rab8b, Rabggta, Ramp2, Rap1gap, Rapgef4, Raph1, Rasgrp3, Rasl11b, Rassf3, Rassf4, Rbmx, RGD1306474, Rgn, Rhob, Rhobtb3, Rhpn1, Ribc1, Rida, Rig1, Ripor2, Rnaseh2b, Rnasel, Rnf26, Romo1, Ropn1l, Rp2, Rsph1, RT1-S3, Rtn4rl1, Rtp3, Rtp4, Rufy1, Runx1, Rwdd2a, S1pr1, Samd11, Sardh, Sbsn, Scd, Sctr, Sdhaf3, Sdr39u1, Selenoh, Sema4a, Sema4g, Sema5a, Sema6a, Sephs1, Septin4, Serpina1, Serpina10, Serpina11, Serpina4, Serpina6, Serpinb9, Serpind1, Serpinf1, Serping1, Sf3b5, Sh3bgr, Sh3bp5, Sh3glb2, Shank2, Shank3, Sigirr, Slc10a3, Slc13a4, Slc15a2, Slc16a13, Slc17a2, Slc1a2, Slc22a1, Slc22a17, Slc23a1, Slc25a11, Slc25a13, Slc25a15, Slc25a21, Slc25a22, Slc25a23, Slc27a2, Slc28a2, Slc29a1, Slc2a2, Slc31a2, Slc38a4, Slc39a10, Slc39a13, Slc44a1, Slc4a3, Slc50a1, Slc52a2, Slc5a5, Slc7a7, SLCO1A2, Slco1b2, Slco2b1, Smim22, Smim26, Smlr1 (PMID 24386269)
- Smoc1, Sned1, Snn, Snx5, Sorbs2, Sort1, Sox12, Spa17, Spart, Spast, Spats2l, Spp2, Sptssa, Sptssb, Srbd1, Stard13, Stard6, Stau2, Stx4, Sulf2, Sult1a1, Suox, Sv2a, Svil, Syncrip, Syne1, Syne4, Syt7, Taf10, Taf11l1, Tango6, Tasp1, Tbc1d1, Tbc1d7, Tbc1d8, Tceal5, Tcf19, Tcf4, Tcf7l2, Tdrp, Ten1, Tenm3, Tff3, Tfpi, Tgfb2, Tgfb3, Tgfbi, Tgm2, Thada, Thbs3, Thnsl2, Thtpa, Tifa, Timm17b, Tk1, Tle2, Tle6, Tln2, Tm4sf20, Tm4sf4, Tm7sf2, Tmcc3, Tmem100, Tmem106a, Tmem106c, Tmem163, Tmem176a, Tmem176b, Tmem198b, Tmem203, Tmem218, Tmem223, Tmem250, Tmem256, Tmem63a, Tmem80, Tmpo, Tnfaip6, Tnfrsf12a, Tnfrsf9, Tns3, Top2a, Tp53inp2, Tpm3, Tpmt, Tprkb, Tpst1, Trak2, Trim2, Trim35, Trps1, Tsc22d3, Tshz1, Tspan12, Tst, Ttc23, Ttc8, Ttr, Txlnb, Tyms, Ube2c, Ucma, Ucp2, Unc5cl, Urah, Usp2, Slc22a28, Slc22a30, Vars2, Vcan, Vezf1, Vnn1, Vps13b, Vps13c, Vtn, Vwc2, Wbp1, Wdr5b, Wfdc2, Wfdc21, Wif1, Wnk4, Wwc1, Xdh, Zbtb12, Zbtb4, Zc4h2, Zfp202, Zfp512b, Zfp84, Zfp90, Znfx1, Znrf2 (PMID 24386269)
- Cpt1b, Mlycd, Pdk4, Ppara (PMID 11549245)
- Chrnd, Fbxw5, Fn3k (PMID 24619124)
- Edn1, Edn2 (PMID 15948191)
- Acsl1 (PMID 11078357)
- Bcl2l1 (PMID 18442013)
- Ddah2 (PMID 19156866)
- Hamp (PMID 21558026)
- Prdx6 (PMID 20923568)
- Sod3 (PMID 21804221)
- Thbs1 (PMID 20524210)
- Vegfa (PMID 19278353)

The compound results in increased expression of mRNA:
- Abca4, Abcb6, Abcc1, Abcc3, Abcc4, Abhd10, Abhd2, Abhd4, Abhd5, Acvr2a, Acyp2, Ada, Adamts1, Adh1c, Adrm1, Afg3l2, Ahnak, Ak4, Akr1b15, Akr1c12, Akr1c19, Akr7a3, Aldh1a1, Aldh1a7, Aldh1l1, Aldh1l2, Aldh3a1, Aldoa, Alkbh5, Als2cl, Ampd3, Ang, Ankrd11, Anxa2, Anxa3, Aox1, Apln, Arhgap10, Arhgap27, Arhgef2, Arl11, Arl6ip1, Arrdc1, Asf1a, Asf1b, Asxl1, Atf3, Atf6, Atg14, Atmin, Atp6v0a2, Atp6v0b, B3gnt2, Bach1, Bag2, Bag3, Bard1, Bcl2l11, Bcs1l, Bfar, Bhlhe40, Blvrb, Bnip3, Ca9, Casp4, Cbll1, Vma22, Ccdc117, Ccdc181, Ccnt2, Cd200r1l, Cd36, Cd59b, Cdc45, Cdca4, Cdr2, Cdt1, Cdv3, Cenpp, Cenpu, Cep152, Ces1c, Ces1d, Cgrrf1, Chka, Chordc1, Chpf2, Cited1, Clcf1, Clip1, Cltb, Cnksr1, Col12a1, Coq10b, Coq6, Cpeb1, Crbn, Creb3, Creg1, Crkl, Cry2, Cryl1, Csrnp1, Csrp1, Ctdp1, Ctns, Ctr9, Ctsd, Cxcl10, Cym, Cyp4b1, Dcxr, Ddit3, Ddit4, Dedd2, Dennd5b, Dnaaf1, Dnajb1, Dnajb9, Dnajc5, Dph2, Dstyk, Dusp12, Dusp13b, Dusp5, Dync1h1, Eaf1, Ecpas, Edem1, Edrf1, Eepd1, Egln1, Egln3, Ehd4, Eif1ad, Eif4e3, Eif4ebp1, Eif5, Ell, Emp1, Endod1, Eno1, Entpd5, Epb41, Epm2aip1, Ercc1, Ero1a, Etv3, Etv5, Exo1 (PMID 24386269)
- Fabp5, Fam110b, Fam133b, Fam169a, Fam219a, Fbxo30, Fem1b, Fgb, Fkbp5, Fosl2, Foxk1, Foxq1, Fxr1, Fzd8, Gaa, Gabarapl1, Gadd45a, Gata3, Gbe1, Gbf1, Gch1, Gclc, Gclm, Gdf15, Ggct, Ghitm, Gli4, Gmfb, Gnat3, Gnb1l, Gpi, Gpr107, Gsr, Gsta3, Gys1, Gzmc, H3C7, Hap1, Hapstr1, Hcfc2, Hgs, Higd1a, Hps6, Hpse, Hsf2, Hspa1a, Hspa9, Hspb6, Hspb8, Ifit2, Ifrd1, Igfbp6, Impact, Inhbe, Insig1, Insig2, Ipo5, Iqub, Irx2, Jdp2, Jmjd6, Kcne4, Kdm3a, Kdm4b, Kdm5a, Keap1, Klf4, Klf5, Klf6, Klf9, Klhl21, Ldha, Lgals3, Lgals8, Lims1, Lin54, Litaf, Lnpk, Lnx2, Lonp1, Loxl2, Lrig3, Lrrc59, Lrrfip2, Luc7l3, Ly96, Lypd2, Lyst, Macir, Maco1, Maff, Mafk, Man2a1, Map2k1, Map2k3, Marchf3, Mb21d2, Mcm5, Mcm8, Mdm2, Mdm4, Me1, Med1, Mgarp, Mir29c, Mix23, Mlh3, Mllt11, Mms22l, Mnt, Mocos, Msantd3, Mtpap, Mxd3, Mybl2, N4bp2l1, Naa16, Naa50, Nabp1, Nampt, Nbr1, Ndrg1, Ndrg2, Neo1, Nfkbia, Nfx1, Nol3, Nploc4, Nqo1, Nsfl1c, Nup153, Nup50, Oga, Orc4, Osbpl2, Oser1, Osgin1, Ostf1, Otud4, P2ry2, P4ha1, P4ha2, Paxbp1, Pdcd2l, Pelo, Pex13, Pfkl, Pgk1, Pgm1, Phf1 (PMID 24386269)
- Phf3, Pikfyve, Pim3, Pir, Pira2, Pkmyt1, Pkn1, Plaa, Plagl2, Plekhf1, Plscr2, Pmm1, Pnpla7, Ppm1b, Ppp1r15a, Ppp1r3c, Prdm2, Prdx5, Prelid2, Prickle1, Prkaa1, Prmt6, Psma3l, Psmb3, Psmb7, Psmc4, Psmc6, Psmd1, Psmd11, Psmd12, Psmd13, Psmd14, Psmd3, Psmd4, Psmd5, Pten, Ptges2, Ptgr1, Pygl, Rab11fip5, Rab40b, Rab7b, Rad51ap1, Rai14, Rassf6, Rb1cc1, Rbm27, Rcan2, Rex1bd, Rfwd3, Rhbdf2, Rint1, Riok3, Rlf, Rnase4, Rnf113a1, Rnf125, Rnf126, Rnf138, Rnf181, Rnf207, Rps6ka3, Rragd, Rsad2, Rtn1, Rtn4r, Rusc2, Rxylt1, S100a11, S100a6, Samd4a, Samd8, Sar1b, Sars1, Sccpdh, Scmh1, Scpep1, Sel1l, Sema6a, Sesn2, Setd4, Sgms2, Sh2b3, Sh2d4a, Sh3tc1, Shpk, Siah2, Sik3, Slc15a4, Slc17a1, Slc17a3, Slc17a4, Slc1a4, Slc22a4, Slc25a33, Slc25a37, Slc30a1, Slc30a2, Slc35f6, Slc3a2, Slc48a1, Slc6a9, Slc7a11, Slc7a5, Smc5, Smtnl2, Smyd5, Snx10, Snx15, Snx7, Spp1, Spryd7, Spta1, Sqstm1, Srgap2, Srxn1, Stbd1, Stc1, Steap1, Stip1, Stk10, Stk11ip, Stk40, Supv3l1, Tacc2, Tatdn2, Tbc1d15, Tcp11l2, Tex10, Tf, Tfb2m, Tfcp2l1, Tlk2, Tlr4, Tmcc1, Tmem140, Tnrc6a, Tor1aip2, Trib3, Trim16, Trip11, Tspan17, Tsr2, Ttc39b, Txnl1, Txnrd1, Uaca, Ube2h, Ube2j1, Ube2o (PMID 24386269)
- Ube4b, Ubqln1, Ubr2, Ubr3, Ubxn2a, Ubxn4, Ubxn8, Ufd1, Ugdh, Ugt2b7, Uhrf1, Usp14, Usp15, Usp33, Vcpip1, Vps26a, Vps37a, Wapl, Wars1, Wdr20, Wdr33, Wdr43, Wdr91, Wee1, Whamm, Xpot, Ypel5, Zbtb10, Zbtb2, Zbtb44, Zbtb7b, Zcchc3, Zfand2a, Zfp292, Zfp330, Zfp354a, Zfp367, Zfp418, Zfp445, Zfp496, Zfp503, Zfp629, Zfp654, Zfp770, Zfp772, Zfp819, Zfp956, Zfyve1, Zkscan5, Zrsr2-ps1, Zscan21, Zxdc (PMID 24386269)
- Ankrd37, Atp7a, Cybrd1, Slc11a2, Slc40a1 (PMID 23814049)
- Cmc1, Cox4i1, Cs, Pfkm, Tfam (PMID 22982409)
- Cnr2, Col1a2, Runx2, Sp7 (PMID 31472278)
- Bglap, Ibsp, Pecam1 (PMID 26054564)
- mt-Co3, Maoa, Nfkb1 (PMID 30551423)
- Epo, Hmox1, Slc2a1 (PMID 12819242)
- Gap43, Nefl, Stmn2 (PMID 18375950)
- Mt1a, Mt2, Mt3 (PMID 19278353)
- Adm, Ackr5 (PMID 10666155)
- Edn1, Nppa (PMID 11078357)
- Edn2, Il6 (PMID 15948191)
- Egr1, Polr3e (PMID 24619124)
- Irak1, Irak4 (PMID 21925238)
- Nos1, Nos2 (PMID 18331222)
- Nox1, Sod2 (PMID 23000094)
- Cacna1h (PMID 12679337)
- Dusp1 (PMID 11577072)
- Ece1 (PMID 25469848)
- G6pd (PMID 15225644)
- Gfap (PMID 23978538)
- Gsta1 (PMID 25820916)
- Hif1a (PMID 12595275)
- Hspa8 (PMID 7626009)
- Igf1 (PMID 23694759)
- Lep (PMID 12032628)
- Lox (PMID 23161664)
- Pdk1 (PMID 21558026)
- Ptgs2 (PMID 22349312)
- Slc8a1 (PMID 21293012)
- Th (PMID 9458725)
- Tpi1 (PMID 14762718)
- Tuft1 (PMID 20658530)
- Vegfa (PMID 10613739)

The compound results in increased expression of protein:
- Aars1, Adh1c, Ak1, Akr1b15, Akr7a3, Aldoa, Anxa2, Anxa5, Ces1f, Cnbp, Cnn3, Csrp2, Ctsd, Eno3, Fabp5, Fkbp4, Gclm, Gdi1, Gdi2, Gpi, Hdac3, Hgd, Hspa1a, Nqo1, Pcna, Pfkl, Pgk1, Psmb2, Sec23a, Selenbp1, Sod1, St13, Tuba4a, Ube2n, Ugdh, Ywhab, Ywhaz (PMID 24386269)
- Arnt, Atf1, Creb1, Hif1a (PMID 10559391)
- Bglap, Cnr2, Col1a2, Runx2 (PMID 31472278)
- Egln1, Nos1, Nos3, Ppargc1a (PMID 22982409)
- Icam1, Il1b, Il6, Vcam1 (PMID 21296072)
- Ddit3, Hspa5, Xbp1 (PMID 21337367)
- Bax, Rela (PMID 21499890)
- Ece1, Edn1 (PMID 25469848)
- Epo, Nfe2l1 (PMID 19278353)
- Gpt, Ptgs2 (PMID 28303633)
- Irak1, Irak4 (PMID 21925238)
- Casp3 (PMID 19520152)
- Cd68 (PMID 30551423)
- Ddit4 (PMID 22689575)
- Epas1 (PMID 21558026)
- Epor (PMID 21116766)
- Gfap (PMID 23978538)
- Gsta1 (PMID 25820916)
- Hif3a (PMID 21546903)
- Hmox1 (PMID 12819242)
- Nos2 (PMID 18331222)
- Sirt1 (PMID 22669716)
- Slc2a1 (PMID 15525582)
- Slc8a1 (PMID 21293012)
- Spp1 (PMID 19356721)
- Tnf (PMID 31362009)
- Tubb3 (PMID 18375950)
- Tuft1 (PMID 20658530)
- Vegfa (PMID 18635243)

The compound results in decreased expression of protein:
- Arhgap23, Asah1, Gsta5, Lbp, Lima1, Mylk, Myo1c, Pmpca, Pola1, Psip1, Snw1 (PMID 24386269)
- Ache, Bche (PMID 23857379)
- Bcl2 (PMID 19520152)
- Casp3 (PMID 29155206)
- Cat (PMID 30551423)
- Cbs (PMID 21998720)
- Ddah2 (PMID 19156866)
- Egln2 (PMID 22982409)
- Prdx6 (PMID 20923568)
- Slc1a2 (PMID 22895544)
- Stk11 (PMID 38981847)
- Vegfa (PMID 19278353)
- Vim (PMID 12819242)

The compound results in increased activity of protein:
- Ache (PMID 31362009)
- Casp3 (PMID 11078377)
- Cat (PMID 28303633)
- Cs (PMID 22982409)
- Dio2 (PMID 17615150)
- G6pd (PMID 15225644)
- Hif1a (PMID 25428606)

The compound results in increased phosphorylation of protein:
- Mapk1, Mapk3 (PMID 22134701)
- Mapk8, Mapk9 (PMID 21925238)
- Gap43 (PMID 18375950)
- Sp1 (PMID 23814049)

The compound results in increased secretion of protein:
- Il6, Tnf (PMID 21925238)
- Lep (PMID 12032628)
- Mb (PMID 19628585)
- Vegfa (PMID 10613739)

The compound deficiency results in increased expression of protein:
- Epo, Vegfa (PMID 18331222)
- Spp1 (PMID 19356721)

The compound results in decreased activity of protein:
- Cat (PMID 19819122)
- Sod2 (PMID 23000094)

The compound affects the expression of protein:
- Hif1a (PMID 24309492)
- Nos2 (PMID 21480981)

The compound deficiency results in increased expression of mRNA:
- Mt2, Mt3 (PMID 17706837)

The compound results in decreased phosphorylation of protein:
- Prkaa1, Prkaa2 (PMID 38981847)

The compound results in increased expression of protein modified form:
- Casp3 (PMID 21925238)

The compound results in increased stability of protein:
- Hif1a (PMID 19324842)

The compound affects the expression of mRNA:
- Nos2 (PMID 23694759)

The compound affects the localization of protein:
- Rela (PMID 21925238)

The compound results in decreased secretion of protein:
- Tgfb1 (PMID 19520152)

Interactions in context:
- Luteolin inhibits the reaction [the compound results in increased activity of ACHE protein] (PMID 31362009)
- [the compound co-treated with Isoproterenol] results in increased phosphorylation of AKT1 protein (PMID 38981847)
- [the compound co-treated with Isoproterenol] results in increased phosphorylation of AKT2 protein (PMID 38981847)
- [the compound co-treated with Isoproterenol] results in increased phosphorylation of AKT3 protein (PMID 38981847)
- the compound inhibits the reaction [Oxygen deficiency results in increased secretion of ALB protein] (PMID 21296072)
- [AQP1 protein results in increased stability of EPAS1 protein] promotes the reaction [the compound results in increased expression of EPAS1 protein] (PMID 23545307)
- [AQP3 protein results in increased stability of EPAS1 protein] promotes the reaction [the compound results in increased expression of EPAS1 protein] (PMID 23545307)
- [AQP5 protein results in increased stability of EPAS1 protein] promotes the reaction [the compound results in increased expression of EPAS1 protein] (PMID 23545307)
- the compound promotes the reaction [[HIF1A protein co-treated with ARNT protein] results in increased expression of LOX mRNA] (PMID 23161664)
- Plicamycin inhibits the reaction [the compound results in increased expression of ATP7A mRNA] (PMID 23814049)
- rhodioloside inhibits the reaction [the compound results in increased expression of BAX protein] (PMID 21499890)
- Plant Extracts inhibits the reaction [the compound results in decreased expression of BCL2 protein] (PMID 30551423)
- scutellarin inhibits the reaction [the compound results in decreased expression of BCL2L1 mRNA] (PMID 18442013)
- [Berberine co-treated with the compound] results in increased expression of BECN1 protein (PMID 38981847)
- 2-(2-amino-3-methoxyphenyl)-4H-1-benzopyran-4-one inhibits the reaction [the compound results in increased expression of BGLAP protein] (PMID 31472278)
- iodopravadoline inhibits the reaction [the compound results in increased expression of BGLAP mRNA] (PMID 31472278)
- iodopravadoline inhibits the reaction [the compound results in increased expression of BGLAP protein] (PMID 31472278)
- SB 203580 inhibits the reaction [the compound results in increased expression of BGLAP protein] (PMID 31472278)
- 4-phenylbutyric acid inhibits the reaction [the compound results in increased activity of CASP3 protein] (PMID 21804221)
- [acetyl-aspartyl-glutamyl-valyl-aspartal results in decreased activity of CASP3 protein] which results in decreased susceptibility to the compound (PMID 11891799)
- Acetylcysteine inhibits the reaction [the compound results in increased activity of CASP3 protein] (PMID 21804221)
- Acetylcysteine inhibits the reaction [the compound results in increased cleavage of and results in increased activity of CASP3 protein] (PMID 21998720)
- the compound results in increased cleavage of and results in increased activity of CASP3 protein (PMID 21998720)
- DDAH2 protein promotes the reaction [Tretinoin inhibits the reaction [the compound results in increased activity of CASP3 protein]] (PMID 19156866)
- Plant Extracts inhibits the reaction [the compound results in increased expression of CASP3 protein] (PMID 30551423)
- Protein Kinase Inhibitors inhibits the reaction [the compound results in increased expression of CASP3 protein modified form] (PMID 21925238)
- SB 203580 inhibits the reaction [the compound results in increased cleavage of and results in increased activity of CASP3 protein] (PMID 21998720)
- scutellarin inhibits the reaction [the compound results in increased activity of CASP3 protein] (PMID 18442013)
- sodium bisulfide inhibits the reaction [the compound results in increased cleavage of and results in increased activity of CASP3 protein] (PMID 21998720)
- Tretinoin inhibits the reaction [the compound results in increased activity of CASP3 protein] (PMID 19156866)
- U 0126 inhibits the reaction [the compound results in increased cleavage of and results in increased activity of CASP3 protein] (PMID 21998720)
- [GHRL protein modified form co-treated with the compound] results in increased expression of CAT mRNA (PMID 23000094)
- GHRL protein modified form inhibits the reaction [the compound results in decreased activity of CAT protein] (PMID 23000094)
- Plant Extracts inhibits the reaction [the compound results in decreased expression of CAT protein] (PMID 30551423)
- Propolis inhibits the reaction [the compound results in decreased activity of CAT protein] (PMID 21507616)
- the compound inhibits the reaction [Oxygen deficiency results in increased expression of CCL2 protein] (PMID 18635243, 19278353, 21296072)
- Plant Extracts inhibits the reaction [the compound results in increased expression of CD68 protein] (PMID 30551423)
- iodopravadoline inhibits the reaction [the compound results in increased expression of CNR2 mRNA] (PMID 31472278)
- iodopravadoline inhibits the reaction [the compound results in increased expression of CNR2 protein] (PMID 31472278)
- 2-(2-amino-3-methoxyphenyl)-4H-1-benzopyran-4-one inhibits the reaction [the compound results in increased expression of COL1A2 mRNA] (PMID 31472278)
- 2-(2-amino-3-methoxyphenyl)-4H-1-benzopyran-4-one inhibits the reaction [the compound results in increased expression of COL1A2 protein] (PMID 31472278)
- iodopravadoline inhibits the reaction [the compound results in increased expression of COL1A2 mRNA] (PMID 31472278)
- iodopravadoline inhibits the reaction [the compound results in increased expression of COL1A2 protein] (PMID 31472278)
- SB 203580 inhibits the reaction [the compound results in increased expression of COL1A2 mRNA] (PMID 31472278)
- SB 203580 inhibits the reaction [the compound results in increased expression of COL1A2 protein] (PMID 31472278)
- Plant Extracts inhibits the reaction [the compound results in increased expression of COX3 mRNA] (PMID 30551423)
- 2-(2-amino-3-methoxyphenyl)-4H-1-benzopyran-4-one inhibits the reaction [the compound results in increased phosphorylation of and results in increased activity of CREB1 protein] (PMID 18375950)
- Acetylcysteine inhibits the reaction [the compound results in increased phosphorylation of and results in increased activity of CREB1 protein] (PMID 18375950)
- the compound results in increased phosphorylation of and results in increased activity of CREB1 protein (PMID 18375950)
- PRKCE protein promotes the reaction [the compound results in increased phosphorylation of and results in increased activity of CREB1 protein] (PMID 18375950)
- Plicamycin inhibits the reaction [the compound results in increased expression of CYBRD1 mRNA] (PMID 23814049)
- Tretinoin inhibits the reaction [the compound results in decreased expression of DDAH2 mRNA] (PMID 19156866)
- Tretinoin inhibits the reaction [the compound results in decreased expression of DDAH2 protein] (PMID 19156866)
- [the compound co-treated with NGF protein] results in increased expression of DDIT4 mRNA (PMID 24989011)
- [the compound co-treated with NGF protein] results in increased expression of DDIT4 protein (PMID 24989011)
- rhodioloside inhibits the reaction [[the compound co-treated with NGF protein] results in increased expression of DDIT4 mRNA] (PMID 24989011)
- rhodioloside inhibits the reaction [[the compound co-treated with NGF protein] results in increased expression of DDIT4 protein] (PMID 24989011)
- [Berberine co-treated with the compound] results in increased expression of DNM1L protein (PMID 38981847)
- DUSP1 mRNA affects the reaction [Dipyridamole inhibits the reaction [the compound results in increased expression of SPP1 protein]] (PMID 19356721)
- the compound inhibits the reaction [methylmercuric chloride results in decreased expression of EPO protein] (PMID 31850806)
- the compound inhibits the reaction [Methylmercury Compounds results in decreased expression of EPO protein] (PMID 32461003)
- [the compound results in increased expression of and results in increased activity of HIF1A protein] which results in increased expression of EPO protein (PMID 21054399)
- EPO protein inhibits the reaction [the compound results in increased expression of EPOR protein] (PMID 21116766)
- EPO protein inhibits the reaction [the compound results in increased expression of HIF1A protein] (PMID 21116766)
- indole inhibits the reaction [the compound results in increased expression of EPO mRNA] (PMID 21863063)
- indole inhibits the reaction [the compound results in increased expression of EPO protein] (PMID 21863063)
- [Oxygen deficiency co-treated with the compound] results in increased expression of EPO mRNA (PMID 18331222, 19278353)
- [Oxygen deficiency co-treated with the compound] results in increased expression of EPO protein (PMID 18331222, 19278353)
- Plant Extracts inhibits the reaction [the compound results in increased expression of EPO mRNA] (PMID 30551423)
- Acetylcysteine inhibits the reaction [the compound results in increased phosphorylation of GAP43 protein] (PMID 18375950)
- bisindolylmaleimide inhibits the reaction [the compound results in increased phosphorylation of GAP43 protein] (PMID 18375950)
- PRKCE protein promotes the reaction [the compound results in increased phosphorylation of GAP43 protein] (PMID 18375950)
- Zinc inhibits the reaction [the compound results in increased phosphorylation of GAP43 protein] (PMID 18375950)
- Plant Extracts inhibits the reaction [the compound results in increased expression of GFAP protein] (PMID 30551423)
- the compound promotes the reaction [GHRL protein modified form results in increased expression of SOD2 mRNA] (PMID 23000094)
- GHRL protein modified form inhibits the reaction [the compound results in decreased activity of SOD2 protein] (PMID 23000094)
- GHRL protein modified form inhibits the reaction [the compound results in increased expression of NOX1 mRNA] (PMID 23000094)
- GHRL protein modified form promotes the reaction [the compound results in increased expression of SOD2 mRNA] (PMID 23000094)
- the compound results in increased expression of and affects the localization of GJA1 protein (PMID 29155206)
- monorden inhibits the reaction [the compound results in increased expression of and affects the localization of GJA1 protein] (PMID 29155206)
- Amitrole inhibits the reaction [the compound results in increased expression of GSTA1 mRNA] (PMID 25820916)
- Amitrole inhibits the reaction [the compound results in increased expression of GSTA1 protein] (PMID 25820916)
- Cadmium Chloride inhibits the reaction [the compound promotes the reaction [HIF1A protein binds to LOX promoter]] (PMID 23161664)
- Cadmium Chloride inhibits the reaction [the compound results in increased activity of HIF1A protein] (PMID 14980978)
- Cadmium Chloride inhibits the reaction [[the compound results in increased activity of HIF1A protein] which results in decreased susceptibility to Hydrazines] (PMID 14980978)
- Cadmium Chloride inhibits the reaction [the compound results in increased expression of HIF1A mRNA] (PMID 23161664)
- [the compound co-treated with Diethylnitrosamine] results in increased expression of HIF1A protein (PMID 11751435)
- [the compound co-treated with NGF protein] results in increased expression of HIF1A protein (PMID 24989011)
- the compound inhibits the reaction [methylmercuric chloride results in decreased expression of HIF1A protein] (PMID 31850806)
- the compound inhibits the reaction [Methylmercury Compounds results in decreased expression of HIF1A protein] (PMID 32461003)
- the compound promotes the reaction [fisetin results in increased activity of HIF1A protein] (PMID 25428606)
- the compound promotes the reaction [HIF1A protein binds to LOX promoter] (PMID 23161664)
- the compound promotes the reaction [HIF1A protein results in increased expression of LOX mRNA] (PMID 23161664)
- [the compound results in increased activity of HIF1A protein] which results in decreased susceptibility to 2-chloroethyl isocyanate (PMID 14980978)
- [the compound results in increased activity of HIF1A protein] which results in decreased susceptibility to Carmustine (PMID 14980978)
- [the compound results in increased activity of HIF1A protein] which results in decreased susceptibility to cyclohexylisocyanate (PMID 14980978)
- [the compound results in increased activity of HIF1A protein] which results in decreased susceptibility to Hydrazines (PMID 14980978)
- the compound results in increased expression of and affects the localization of HIF1A protein (PMID 21499890)
- the compound results in increased expression of and results in decreased degradation of and results in increased activity of HIF1A protein (PMID 21054399)
- the compound results in increased expression of and results in increased activity of HIF1A protein (PMID 14980978, 19278353, 22349312)
- [the compound results in increased expression of and results in increased activity of HIF1A protein] which results in increased expression of VEGFA protein (PMID 21054399)
- [the compound results in increased expression of HIF1A protein] which results in increased expression of HMOX1 protein (PMID 21054399)
- [the compound results in increased expression of HIF1A protein] which results in increased expression of MT1A protein (PMID 21054399)

Compound: cobaltous chloride (MeSH C018021)
